RHEA:86371: 2-(5Z,8Z,11Z,14Z-eicosatetraenoyl)-sn-glycero-3-phospho-(1D-myo-inositol) + H2O = 2-(5Z,8Z,11Z,14Z-eicosatetraenoyl)-glycerol + 1D-myo-inositol 1-phosphate + H(+)

Left side:
- 2-(5Z,8Z,11Z,14Z-eicosatetraenoyl)-sn-glycero-3-phospho-(1D-myo-inositol) [2-arachidonoyl-sn-glycero-3-phospho-(1D-myo-inositol)(1−)]: CHEBI:193055; formula C29H48O12P, charge -1; SMILES CCCCC/C=C\C/C=C\C/C=C\C/C=C\CCCC(=O)O[C@H](CO)COP(=O)([O-])O[C@@H]1[C@H](O)[C@H](O)[C@@H](O)[C@H](O)[C@H]1O
- H2O [water]: CHEBI:15377; formula H2O, charge 0; SMILES O
Right side:
- 2-(5Z,8Z,11Z,14Z-eicosatetraenoyl)-glycerol [2-arachidonoylglycerol]: CHEBI:52392; formula C23H38O4, charge 0; SMILES CCCCC/C=C\C/C=C\C/C=C\C/C=C\CCCC(=O)OC(CO)CO
- 1D-myo-inositol 1-phosphate [1D-myo-inositol 1-phosphate(2−)]: CHEBI:58433; formula C6H11O9P, charge -2; SMILES O=P([O-])([O-])O[C@@H]1[C@H](O)[C@H](O)[C@@H](O)[C@H](O)[C@H]1O
- H(+) [hydron]: CHEBI:15378; formula H, charge 1; SMILES [H+]
Reaction SMILES (left to right): CCCCC/C=C\C/C=C\C/C=C\C/C=C\CCCC(=O)O[C@H](CO)COP(=O)([O-])O[C@@H]1[C@H](O)[C@H](O)[C@@H](O)[C@H](O)[C@H]1O.[H]O[H]>>[H]C(CO)(CO)OC(=O)CCC/C=C\C/C=C\C/C=C\C/C=C\CCCCC.O=P([O-])([O-])O[C@@H]1[C@H](O)[C@H](O)[C@@H](O)[C@H](O)[C@H]1O.[H+]
Status: approved, chemically balanced.
Gene Ontology function: GO:0140324 lysophospholipase C activity
Specific form of: a 2-acyl-sn-glycero-3-phospho-D-myo-inositol + H2O = 1D-myo-inositol 1-phosphate + a 2-acylglycerol + H(+) (RHEA:86375)

Enzymes curated in Swiss-Prot (2 proteins, 2 organisms):
- Homo sapiens (Human): GDPD2, Glycerophosphodiester phosphodiesterase 3 (Q9HCC8; physiological direction left-to-right; experimental; PMID:32917725)
- Mus musculus (Mouse): Gdpd2, Glycerophosphodiester phosphodiesterase 3 (Q9ESM6; physiological direction left-to-right; by similarity)

Literature: PMID:32917725
